alpha-2,3-sialyltransferase (EC 2.4.99.-): catalytic mechanism

Sialyltransferase (CstII) from Campylobacter jejuni catalyses the transfer of the sialic acid moiety from cytidine-5'-monophospho-N-acetyl-neuramic acid (CMP-NeuAc) to the terminal positions of glycoconjugates. The products play critical roles in recognition and adherence. Campylobacter jejuni has been shown to express variable cell surface carbohydrate mimics of human gangliosides that are associated with virulence.
Reference protein: Q9LAK3
Reaction: CMP-N-acetyl-beta-neuraminate(2-) (CHEBI:57812) + beta-D-galactosyl-(1->3)-N-acetyl-alpha-D-galactosaminyl group (CHEBI:16117) => alpha-N-acetylneuraminyl-2,3-beta-D-galactosyl-1,3-N-acetyl-alpha-D-galactosaminyl group(1-) (CHEBI:60068) + cytidine 5'-monophosphate(2-) (CHEBI:60377) + hydron (CHEBI:15378)

Catalytic residues:
- Arg129 (Arg129 in PDB 1ro7 chain A, CATH 3.90.1480.10): electrostatic stabiliser
- Tyr156 (Tyr156 in PDB 1ro7 chain A, CATH 3.90.1480.10): electrostatic stabiliser
- Tyr162 (Tyr162 in PDB 1ro7 chain A, CATH 3.90.1480.10): electrostatic stabiliser
- His188 (His188 in PDB 1ro7 chain A, CATH 3.90.1480.10): activator, proton acceptor, proton donor

Mechanism proposal 1 (rating 3 of 3): Unlike other inverting glucosyltransferases, the reaction proceeds in an Sn1 manner, initiated by elimination of CMP (promoted by Tyr156 and Tyr162). His 188 is stabilised in its unprotonated state by Arg 129. His 188 accepts a proton from the O3' hydroxyl, activating it for nucleophilic attack on the donor C2' atom.
Step 1. Cleavage of C2-O glycosidic bond, stabilised by Tyr156 and Tyr162.
Step 2. His188 deprotonates the 3′-OH of galactose, increasing it's nucleophilicity to then attack the oxocarbenium ion intermediate.
Step 3. Proton transfer from His188 to CMP.
Chemical components: bimolecular nucleophilic addition, intermediate terminated, overall product formed, native state of enzyme regenerated, intermediate formation, heterolysis, overall reactant used, elimination (not covered by the Ingold mechanisms), proton transfer
References: Structural analysis of the sialyltransferase CstII from Campylobacter jejuni in complex with a substrate analog (PMID:14730352); Quantum Mechanics/Molecular Mechanics Study of the Sialyltransferase Reaction Mechanism. (PMID:27644888)
